ZNF16 (Homo sapiens): relations recorded in Comparative Toxicogenomics Database

ZNF16 is affected by 2-methylcholine [PMID 21179406]; N(alpha)-methyl-L-tryptophan [PMID 31054353]; Zinc deficiency [PMID 18593933]; all-trans-retinoic acid [PMID 33167477]; bisphenol A [PMID 36232920]; carbamazepine [PMID 25979313]; cobalt dichloride [PMID 19376846]; cyclosporin A [PMID 25562108]; ethyl methanesulfonate [PMID 23649840]; leflunomide [PMID 28988120]; methyl methanesulfonate [PMID 23649840]; valproic acid [PMID 23179753, 25979313, 28001369].